Regulon: HrcA regulon
Organism: Chlamydia trachomatis D/UW-3/CX
Source: RegPrecise 3
Regulator type: Transcription factor
Regulation mode: repressor
Size: 5 genes in 2 operons
Method: comparative genomics reconstruction; positions are relative to the first gene's start codon
Biological process: Heat shock response
Effector: Heat shock
Regulator family: HrcA
Regulator locus tag: CT394
Regulog: HrcA - Chlamydiales

Regulated operons:
Operon hcrA-grpE-dnaK
  Site: CTAGCACTCTTTAGTTGCGAGCGCTAA at -72 (score 6)
  hcrA (CT394): Heat shock response transcriptional regulator HrcA, HrcA family
  grpE (CT395): Heat shock protein GrpE
  dnaK (CT396): Chaperone protein DnaK
Operon groS-groL
  Site: ATAGCAGTTGATCATGCCAACTGCTAA at -161 (score 6.1)
  groS (CT111): Heat shock protein 60 family co-chaperone GroES
  groL (CT110): Heat shock protein 60 family chaperone GroEL
